Organism: Homo sapiens

Regulation collected from pathway and interaction resources:
AR (Androgen receptor) regulates transcription of [this gene product] [HTRIdb; PMID 20610535]
FOXP3 (Forkhead box protein P3) regulates transcription of [this gene product] [HTRIdb; PMID 20554955]
Small molecules without a cited paper, each acts on [this gene product]: 42890, 6253 [CancerDrugsDB]
Binding partners, no direction known: ATXN1 [HPRD, SPIKE; PMID 16713569]; CDC42 [SPIKE; PMID 20936779]; CREB1 [SPIKE; PMID 20936779]

Intercellular roles and location: intracellular

Target: BRD10
Identifier: Q5HYC2
Protein name: Uncharacterized bromodomain-containing protein 10